MIBiG BGC0002325: mycetohabin-16

Organism: Mycetohabitans rhizoxinica HKI 454 (NCBI taxon 882378)
Biosynthetic class: ribosomal, RiPP
Locus: FR687359.1, positions 49060-53593. Evidence linking the locus to the compound: Heterologous expression
Annotation: completeness unknown, quality questionable.

Compounds
- mycetohabin-16

Genes, in cluster order
- RBRH_00038 (CBW73570.1). predicted role: biosynthetic; domains PF13471
- RBRH_00037 (CBW73571.1). predicted role: biosynthetic; domains Asn_synthase
- RBRH_00036 (CBW73572.1)
- RBRH_04074 (CBW73573.1): Multidrug resistance ABC transporter ATP-binding and permease protein
- RBRH_00035 (CBW73574.1): Multidrug resistance ABC transporter ATP-binding and permease protein. predicted role: transport

References: PMID 31800204